peptidyl-prolyl cis-trans isomerase B (cyclophilin B)
KEGG ortholog K03768
Symbol: PPIB, ppiB
EC: 5.2.1.8

Diseases:
Osteogenesis imperfecta (H00506)

Functional classification:
KEGG Orthology (KO) > Brite Hierarchies > Protein families: genetic information processing > Chaperones and folding catalysts
Enzymes > 5. Isomerases > 5.2  cis-trans-Isomerases > 5.2.1  cis-trans Isomerases (only sub-subclass identified to date) > 5.2.1.8  peptidylprolyl isomerase
Chaperones and folding catalysts > Protein folding catalysts > Peptidyl prolyl isomerase > Cyclophilin

Genes in model organisms:
Homo sapiens (human): PPIB
Mus musculus (house mouse): Ppib
Drosophila melanogaster (fruit fly): CG2852, ninaA
Caenorhabditis elegans (nematode): cyn-5, cyn-6
Saccharomyces cerevisiae (budding yeast): CPR5, CPR2
Arabidopsis thaliana (thale cress): AT1G74070, ROC4, Pnsl5, AT5G35100
Escherichia coli K-12 MG1655: ppiB
Bacillus subtilis subsp. subtilis 168: ppiB
Rattus norvegicus (rat): Ppib
Danio rerio (zebrafish): ppib
Schizosaccharomyces pombe (fission yeast): cyp4
Oryza sativa japonica (Japanese rice): 4326140, 4327912, 4337539, 4345190
Mycobacterium tuberculosis H37Rv: ppiB
Pseudomonas aeruginosa PAO1: ppiB
Synechocystis sp. PCC 6803: ppiB

Cross-references:
COG: COG0652
GO: 0003755 0016018

References:
Spik G et al. A novel secreted cyclophilin-like protein (SCYLP). J Biol Chem 266:10735-8 (1991) PMID:2040592
Pyott SM et al. Mutations in PPIB (cyclophilin B) delay type I procollagen chain association and result in perinatal lethal to moderate osteogenesis imperfecta phenotypes. Hum Mol Genet 20:1595-609 (2011) doi:10.1093/hmg/ddr037
Hayano T et al. Two distinct forms of peptidylprolyl-cis-trans-isomerase are expressed separately in periplasmic and cytoplasmic compartments of Escherichia coli cells. Biochemistry 30:3041-8 (1991) PMID:2007139
